Reaction catalysed:
- uracil + FMNH2 + NADH + O2 = (Z)-3-ureidoacrylate + FMN + NAD(+) + H2O + H(+)
- thymine + FMNH2 + NADH + O2 = (Z)-2-methylureidoacrylate + FMN + NAD(+) + H2O + H(+)
Rhea reactions: uracil + FMNH2 + NADH + O2 = (Z)-3-ureidoacrylate + FMN + NAD(+) + H2O + H(+) (RHEA:31587); thymine + FMNH2 + NADH + O2 = (Z)-2-methylureidoacrylate + FMN + NAD(+) + H2O + H(+) (RHEA:31599)

Swiss-Prot proteins (66 in 66 organisms):
- Acinetobacter baylyi (strain ATCC 33305 / BD413 / ADP1): rutA (Q6FFZ7)
- Agrobacterium fabrum (strain C58 / ATCC 33970) (Agrobacterium tumefaciens (strain C58)): rutA (P58759)
- Bradyrhizobium sp. (strain BTAi1 / ATCC BAA-1182): rutA (A5EB33)
- Caulobacter segnis (strain ATCC 21756 / DSM 7131 / JCM 7823 / NBRC 15250 / LMG 17158 / TK0059) (Mycoplana segnis): rutA (D5VGV4)
- Caulobacter sp. (strain K31): rutA (B0SW63)
- Caulobacter vibrioides (strain ATCC 19089 / CIP 103742 / CB 15) (Caulobacter crescentus): rutA (Q9A4N2)
- Caulobacter vibrioides (strain NA1000 / CB15N) (Caulobacter crescentus): rutA (B8H1Q4)
- Cronobacter sakazakii (strain ATCC BAA-894) (Enterobacter sakazakii): rutA (A7ME52)
- Cronobacter turicensis (strain DSM 18703 / CCUG 55852 / LMG 23827 / z3032): rutA (C9Y0S7)
- Enterobacter cloacae subsp. cloacae (strain ATCC 13047 / DSM 30054 / NBRC 13535 / NCTC 10005 / WDCM 00083 / NCDC 279-56): rutA (D5CE32)
- Enterobacter sp. (strain 638): rutA (A4W925)
- Escherichia coli (strain 55989 / EAEC): rutA (B7LFC2)
- Escherichia coli (strain ATCC 33849 / DSM 4235 / NCIMB 12045 / K12 / DH1): rutA (C9QZ64)
- Escherichia coli (strain ATCC 8739 / DSM 1576 / NBRC 3972 / NCIMB 8545 / WDCM 00012 / Crooks): rutA (B1IV85)
- Escherichia coli (strain B / BL21-DE3): rutA (C6EHJ5)
- Escherichia coli (strain B / REL606): rutA (C6UFC3)
- Escherichia coli (strain K12 / DH10B): rutA (B1X9D3)
- Escherichia coli (strain K12 / MC4100 / BW2952): rutA (C4ZQE0)
- Escherichia coli (strain K12): rutA (P75898)
- Escherichia coli (strain SE11): rutA (B6I988)
- Escherichia coli (strain SMS-3-5 / SECEC): rutA (B1LIZ3)
- Escherichia coli (strain UTI89 / UPEC): rutA (Q1RDK5)
- Escherichia coli O103:H2 (strain 12009 / EHEC): rutA (C8U5H4)
- Escherichia coli O111:H- (strain 11128 / EHEC): rutA (C8UMM8)
- Escherichia coli O127:H6 (strain E2348/69 / EPEC): rutA (B7UNZ5)
- Escherichia coli O139:H28 (strain E24377A / ETEC): rutA (A7ZKB7)
- Escherichia coli O150:H5 (strain SE15): rutA (D2NGI9)
- Escherichia coli O157:H7: rutA (Q8XAU1)
- Escherichia coli O157:H7 (strain EC4115 / EHEC): rutA (B5YU53)
- Escherichia coli O157:H7 (strain TW14359 / EHEC): rutA (C6UPN4)
- Escherichia coli O17:K52:H18 (strain UMN026 / ExPEC): rutA (B7N3G8)
- Escherichia coli O18:K1:H7 (strain IHE3034 / ExPEC): rutA (D5CZH2)
- Escherichia coli O1:K1 / APEC: rutA (A1A9R7)
- Escherichia coli O26:H11 (strain 11368 / EHEC): rutA (C8TNC2)
- Escherichia coli O44:H18 (strain 042 / EAEC): rutA (D3H125)
- Escherichia coli O45:K1 (strain S88 / ExPEC): rutA (B7MIF9)
- Escherichia coli O55:H7 (strain CB9615 / EPEC): rutA (D3QPK5)
- Escherichia coli O6:H1 (strain CFT073 / ATCC 700928 / UPEC): rutA (Q8FJ41)
- Escherichia coli O6:K15:H31 (strain 536 / UPEC): rutA (Q0TJ55)
- Escherichia coli O7:K1 (strain IAI39 / ExPEC): rutA (B7NLB4)
- Escherichia coli O8 (strain IAI1): rutA (B7M8Z7)
- Escherichia coli O81 (strain ED1a): rutA (B7MTF5)
- Escherichia coli O9:H4 (strain HS): rutA (A7ZYW7)
- Gillisella ampelina (strain ATCC BAA-846 / DSM 112012 / S4) (Agrobacterium vitis): rutA (B9K4P2)
- Haliangium ochraceum (strain DSM 14365 / JCM 11303 / SMP-2): rutA (D0LI58)
- Klebsiella pneumoniae subsp. pneumoniae (strain ATCC 700721 / MGH 78578): rutA (A6T7A2)
- Klebsiella variicola (strain 342) (Klebsiella pneumoniae): rutA (B5XXN0)
- Klebsiella variicola (strain At-22): rutA (D3RKL0)
- Methylobacterium radiotolerans (strain ATCC 27329 / DSM 1819 / JCM 2831 / NBRC 15690 / NCIMB 10815 / 0-1): rutA (B1M6B9)
- Methylorubrum extorquens (strain ATCC 14718 / DSM 1338 / JCM 2805 / NCIMB 9133 / AM1) (Methylobacterium extorquens): rutA (C5B0U9)
- Methylorubrum extorquens (strain CM4 / NCIMB 13688) (Methylobacterium extorquens): rutA (B7KWT7)
- Methylorubrum extorquens (strain DSM 6343 / CIP 106787 / DM4) (Methylobacterium extorquens): rutA (C7CM36)
- Methylorubrum extorquens (strain PA1) (Methylobacterium extorquens): rutA (A9W3I1)
- Methylorubrum populi (strain ATCC BAA-705 / NCIMB 13946 / BJ001) (Methylobacterium populi): rutA (B1ZB15)
- Pantoea ananatis (strain LMG 20103): rutA (D4GEU4)
- Pseudomonas savastanoi pv. phaseolicola (strain 1448A / Race 6) (Pseudomonas syringae pv. phaseolicola (strain 1448A / Race 6)): rutA (Q48MQ4)
- Pseudomonas syringae pv. syringae (strain B728a): rutA (Q4ZXR7)
- Rhizobium rhizogenes (strain K84 / ATCC BAA-868) (Agrobacterium radiobacter): rutA (B9JLT9)
- Serratia proteamaculans (strain 568): rutA (A8GCT6)
- Shigella dysenteriae serotype 1 (strain Sd197): rutA (Q32HQ0)
- Shigella flexneri: rutA (Q83LK6)
- Shigella flexneri serotype 5b (strain 8401): rutA (Q0T622)
- Shigella flexneri serotype X (strain 2002017): rutA (D2AC43)
- Stutzerimonas stutzeri (strain A1501) (Pseudomonas stutzeri): rutA (A4VQH4)
- Variovorax paradoxus (strain S110): rutA (C5CN79)
- Yersinia enterocolitica serotype O:8 / biotype 1B (strain NCTC 13174 / 8081): rutA (A1JMY1)

This is EC 1.14.99.46, pyrimidine monooxygenase.
Class: Oxidoreductases (EC 1.-.-.-) > Acting on paired donors, with incorporation or reduction of molecular oxygen. The oxygen incorporated need not be derived from O2 (EC 1.14.-.-) > Miscellaneous (EC 1.14.99.-)
Comments:
- The enzyme participates in the Rut pyrimidine catabolic pathway.
- The flavin-N(5)-oxide that is formed by the enzyme reacts spontaneously with NADH to give oxidized flavin, releasing a water molecule.
- Formerly EC 1.14.14.n1.
